# Putative permease yicO (yicO, b3664, UniProt P31440)

Organism: Escherichia coli K-12 MG1655
Location: Cell inner membrane; Multi-pass membrane protein
General function: Involved in transporter activity

## Gene Ontology
Component: cell part; membrane
Function: transporter activity
Process: establishment of localization; transmembrane transport; transport

## References
PMID 9278503, PMID 7686882, PMID 15919996, PMID 16738553